Increase, Regenerative cell proliferation (corneal cells) leads to Increase, Papillomas/carcinomas (squamous cells)
Key event relationship 779, AOP-Wiki
Upstream event: Increase, Regenerative cell proliferation (corneal cells)
Downstream event: Increase, Papillomas/carcinomas (squamous cells)

Part of:
- HPPD inhibition leading to corneal papillomas and carcinomas (in rat) (AOP 114)